L-rhamnose degradation in Escherichia coli O1:K1 / APEC

Class: Carbohydrate degradation

Sub-pathway: glycerone phosphate from L-rhamnose
Step 1 of 3: L-rhamnose isomerase, gene rhaA (Ecok1_38760), UniProt A1AI80, EC 5.3.1.14
  L-rhamnopyranose = L-rhamnulose [RHEA:23160]
  Cofactors: Mn(2+)
  Location: Cytoplasm
  Function: Catalyzes the interconversion of L-rhamnose and L-rhamnulose.
  Evidence for the pathway: by sequence model
Step 2 of 3: Rhamnulokinase, gene rhaB (Ecok1_38770), UniProt A1AI81, EC 2.7.1.5
  L-rhamnulose + ATP = L-rhamnulose 1-phosphate + ADP + H(+) [RHEA:20117]
  Cofactors: Mg(2+)
  Function: Involved in the catabolism of L-rhamnose (6-deoxy-L-mannose). Catalyzes the transfer of the gamma-phosphate group from ATP to the 1-hydroxyl group of L-rhamnulose to yield L-rhamnulose 1-phosphate.
  Evidence for the pathway: by sequence model
Step 3 of 3: Rhamnulose-1-phosphate aldolase, gene rhaD (Ecok1_38750), UniProt A1AI79, EC 4.1.2.19
  L-rhamnulose 1-phosphate = (S)-lactaldehyde + dihydroxyacetone phosphate [RHEA:19689]
  Cofactors: Zn(2+)
  Location: Cytoplasm
  Function: Catalyzes the reversible cleavage of L-rhamnulose-1-phosphate to dihydroxyacetone phosphate (DHAP) and L-lactaldehyde.
  Evidence for the pathway: by sequence model
